Organism: Mus musculus

Ligands in cell-cell communication lists:
1. Lck (Proto-oncogene tyrosine-protein kinase LCK): listed by CellChatDB v2, LIANA mouse consensus; LCK signalling; cell-cell contact; PMID 25427562

Receptor: Cd8a+Cd8b1